EC 3.5.3.7: guanidinobutyrase

Class: Hydrolases (EC 3.-.-.-) > Acting on carbon-nitrogen bonds, other than peptide bonds (EC 3.5.-.-) > In linear amidines (EC 3.5.3.-)
Reaction catalysed:
- 4-guanidinobutanoate + H2O = urea + 4-aminobutanoate
Rhea reactions: 4-guanidinobutanoate + H2O = urea + 4-aminobutanoate (RHEA:19501)
Comments:
- Also acts, very slowly, on 5-guanidinopentanoate and 6-guanidino-hexanoate.
Cofactors recorded on its proteins: Mn(2+) (5), Zn(2+) (1)
Pathways recorded on its proteins:
- Nitrogen metabolism; urea cycle; L-ornithine and urea from L-arginine (3)
- Amino-acid degradation; L-arginine degradation (1)

Swiss-Prot proteins (6 in 6 organisms):
- Arthrobacter sp. (strain KUJ 8602): gbh (Q8KZT5)
- Homo sapiens (Human): AGMAT (Q9BSE5)
- Kluyveromyces lactis (strain ATCC 8585 / CBS 2359 / DSM 70799 / NBRC 1267 / NRRL Y-1140 / WM37) (Yeast) (Candida sphaerica): GBU1 (Q6CIB4)
- Mus musculus (Mouse): Agmat (A2AS89)
- Pseudomonas aeruginosa (strain ATCC 15692 / DSM 22644 / CIP 104116 / JCM 14847 / LMG 12228 / 1C / PRS 101 / PAO1): gbuA (Q9I3S3)
- Rattus norvegicus (Rat): Agmat (Q0D2L3)
